# C1b-C1c:*-O1a:C5a+C8y-C1c+C8y; C5a-C1c:*-*:C1b+C1b+O5a-C1b+C1c+O1a
KEGG reaction class RC00932 (atom-type changes at the reaction centre, the different atoms and the matched atoms)

Substrate-product pairs
- 3-(Imidazol-4-yl)-2-oxopropyl phosphate / D-erythro-1-(Imidazol-4-yl)glycerol 3-phosphate

Reactions
- D-erythro-1-(Imidazol-4-yl)glycerol 3-phosphate <=> 3-(Imidazol-4-yl)-2-oxopropyl phosphate + H2O (R03457)

Pathways
- Histidine metabolism (rn00340)
- Metabolic pathways (rn01100)
- Biosynthesis of secondary metabolites (rn01110)
- Biosynthesis of amino acids (rn01230)

Orthologs
- imidazoleglycerol-phosphate dehydratase / histidinol-phosphatase [EC:4.2.1.19 3.1.3.15] (K01089)
- imidazoleglycerol-phosphate dehydratase [EC:4.2.1.19] (K01693)
